A biochemical reaction

[Equation]
L-Leucyl-tRNA + L-Aspartyl-protein <=> tRNA(Leu) + L-Leucyl-L-aspartyl-protein

[Compounds]
- tRNA(Leu) (C01645)
- L-Leucyl-tRNA (C02047, C21H32N6O11PR(C5H8O6PR)n)
- L-Leucyl-L-aspartyl-protein (C21457, C12H20N3O6R(C2H2NOR)n)
- L-Aspartyl-protein (C21458, C6H9N2O5R(C2H2NOR)n)

[Substrate-product pairs]
- L-Leucyl-L-aspartyl-protein / L-Aspartyl-protein (RC00064)

Name of this reaction: L-leucyl-tRNA(Leu):[protein] N-terminal L-aspartate leucyltransferase
KEGG reaction R11548

[Enzymes]
- aspartate/glutamate leucyltransferase (EC 2.3.2.29)

[Orthologs]
- leucyl-tRNA---protein transferase (bpt, K21420)
